ARID5A-ESR2 complex
Homo sapiens, CORUM

ARID5A (MRF1) bound to ESR2 (estrogen receptor-beta) in a ligand-independent manner in the conducted assays. ARID5A co-expression with ESR2 led to a dose-dependent reduction of both ligand-independent and -dependent ESR2-mediated transactivation.

Synonyms: MRF1-ESR2 complex
Functions: nucleus; regulation of DNA-templated transcription; response to estradiol; cellular response to hormone stimulus
Drugs: Using luciferase reporter gene experiments in COS-7 cells, it was shown that estradiol (E2) increases the activity of the ARID5A-ESR2 complex (PMID: 15941852). However, ARID5A acts as co-repressor of the ESR2 transactivation activity.
Cell line: yeast
Purification: two hybrid; luminiscence technology
Reference: PMID 15941852

Subunits (2):
- ARID5A (AT-rich interaction domain 5A): AT-rich interactive domain-containing protein 5A
- ESR2 (estrogen receptor 2): Estrogen receptor beta
